Caption: Schematic diagram showing the proposed signaling cascade that regulates apoptosis and compensatory proliferation. First, apoptotic stimuli given to the cell activates RHG proteins. RHG proteins activate DRONC through inhibition of DIAP1 function. The signaling cascade bifurcates at DRONC, one pathway leading to apoptosis through cleavage of DRICE by DRONC. The other pathway leads to compensatory proliferation through cleavage of an as-yet-unknown factor (denoted as “X”) by DRONC. Cleavage of factor “X” activates JNK signaling, which induces compensatory proliferation through transcriptional upregulation of mitogens including DPP.
Paper: DRONC Coordinates Cell Death and Compensatory Proliferation . Shu Kondo, et al. Mol Cell Biol. 2006 Oct;26(19):7258-7268. PMC1592896, FIG. 7
Pathway figure: Schematic diagram showing the proposed signaling cascade that regulates apoptosis and compensatory proliferation
